GPR31 (Homo sapiens): relations recorded in Comparative Toxicogenomics Database
Gene-to-gene relations here were derived automatically, often by joining two papers through a shared chemical. They need not mean that one gene acts on the other.

GPR31 is affected by CGP 52608 [PMID 28238834]; Resveratrol [PMID 23557933]; S-(1,2-dichlorovinyl)-L-cysteine [PMID 35811015]; benzo[a]pyrene [PMID 27901495]; cyclosporin A [PMID 25562108]; lipopolysaccharide [PMID 35811015]; sodium arsenite [PMID 28589171].
GPR31 is in a complex with RORA.